Organism: Arabidopsis thaliana
Source: PlantGSEA

Genes (29):
USP, UGD2, SUS5, UDG4, AT5G18200, AT1G64710, AT5G24760, SUS1, UGP1, GlcNAc1pUT2, RHD1, UGE3, UGD1, UGP2, UGE2, UGE5, GALK, SUS2, AT1G32780, AT1G22430, SUS4, AT1G22440, UGE1, SUS3, ADH1,
UGD3, SUS6, AT4G22110, AT5G42250

Gene set: GALACTOSE_DEGRADATION_III
galactose degradation III
Collection: other
